Transport, Endoplasmic Reticular in Homo sapiens
Subsystem of Bordbar2011_TissueSpecific-Myocyte_MetablicNetwork (BioModels MODEL1111070002), a genome-scale metabolic model of Homo sapiens. It holds 10 reactions and 1 gene.

- 6-Phospho-D-gluconate [cytoplasm] <=> 6-Phospho-D-gluconate [endoplasmic_reticulum]. 6-Phospho-D-gluconate transport in/out via proton symport, no gene assigned.
- Cholesterol [cytoplasm] <=> Cholesterol [endoplasmic_reticulum]. Cholesterol transport, endoplasmic reticulum, no gene assigned.
- CO2 [cytoplasm] <=> CO2 [endoplasmic_reticulum]. CO2 transport, endoplasmic reticulum, no gene assigned.
- CO2 [cytoplasm] <=> CO2 [peroxisome]. CO2 peroxisomal transport, no gene assigned.
- Formate [cytoplasm] <=> Formate [endoplasmic_reticulum]. formate transport via diffusion, no gene assigned.
- Farnesyl diphosphate [cytoplasm] <=> Farnesyl diphosphate [endoplasmic_reticulum]. Farnesyl diphosphate transport, no gene assigned.
- D-Glucose 6-phosphate [cytoplasm] <=> D-Glucose 6-phosphate [endoplasmic_reticulum]. glucose 6-phosphate endoplasmic reticular transport via diffusion, encoded by NM_001467.3.
- D-Glucose [cytoplasm] <=> D-Glucose [endoplasmic_reticulum]. glucose transport, endoplasmic reticulum, no gene assigned.
- H2O [cytoplasm] <=> H2O [endoplasmic_reticulum]. H2O endoplasmic reticulum transport, no gene assigned.
- O2 [cytoplasm] <=> O2 [endoplasmic_reticulum]. O2 endoplamic reticulum transport, no gene assigned.